MNXR156902: Exchange of LysPheIle

Reaction: Lysyl-Phenylalanyl-Isoleucine [side 1] = Lysyl-Phenylalanyl-Isoleucine [side 2]
Mass and charge balanced. Transport between compartments.
Compounds:
- Lysyl-Phenylalanyl-Isoleucine (MNXM744786; biggM:lyspheile), C21H35N4O4, charge 1, SMILES CCC(C)[C@@H](NC(=O)[C@H](CC1=CC=CC=C1)NC(=O)[C@H](N)CCCC[NH3+])C(=O)O

The same reaction in each source database:
- BiGG EX_lyspheile_e (Exchange of LysPheIle): Lysyl-Phenylalanyl-Isoleucine [model boundary] = Lysyl-Phenylalanyl-Isoleucine [extracellular]
